Alanine and aspartate metabolism in Homo sapiens
Subsystem of Recon3D, a genome-scale metabolic model of Homo sapiens. It holds 13 reactions and 14 genes.

- L-Alanine + Glyoxylate => Glycine + Pyruvate in the mitochondria. Alanine---glyoxylate aminotransferase (EC 2.6.1.44), encoded by AGXT2 or ETNPPL. Rhea 24248, 24251; KEGG R00369; MetaNetX MNXR95618.
- L-Asparagine + H2O => L-Aspartate + Ammonium in the mitochondria. L-asparaginase (mitochondrial) (EC 3.5.1.38, 3.5.5.4, 3.5.1.1), encoded by ASRGL1. Rhea 21017, 21019; KEGG R00485; MetaNetX MNXR96056.
- Acetyl-CoA + L-Aspartate => N-Acetyl-L-aspartate + CoA + H+ in the mitochondria. Aspartate N-acetyltransferase, mitochondrial (EC 2.3.1.17), no gene assigned. Rhea 14165, 14167; KEGG R00487; MetaNetX MNXR106554.
- 2-Oxoglutarate + L-Aspartate <=> L-Glutamate + Oxaloacetate in the mitochondria. Aspartate transaminase (EC 2.6.1.1), encoded by GOT2. Rhea 21824, 21827; KEGG R00355; MetaNetX MNXR96079.
- D-Aspartate + H2O + O2 => Hydrogen peroxide + Ammonium + Oxaloacetate in the peroxisome/glyoxysome. D-aspartate oxidase, peroxisomal (EC 1.4.3.1, 1.4.3.15), encoded by DDO or DDO. Rhea 12513, 12514; KEGG R00359; MetaNetX MNXR97153.
- N-Acetyl-L-aspartate + H2O => Acetate + L-Aspartate in the cytosol. N-Acetyl-L-aspartate amidohydrolase (EC 3.5.1.15, 3.5.1.14), encoded by ASPA or ACY3. KEGG R00488; MetaNetX MNXR106555.
- L-Aspartate + ATP + L-Citrulline => AMP + N(omega)-(L-Arginino)succinate + H+ + Diphosphate in the cytosol. Argininosuccinate synthase (EC 6.3.4.5), encoded by ASS1 or ASS1. Rhea 10933, 10935; KEGG R01954; MetaNetX MNXR138060.
- N(omega)-(L-Arginino)succinate <=> L-Arginine + Fumarate in the cytosol. Argininosuccinate lyase (EC 4.3.2.1), encoded by ASL. Rhea 24021, 24020; KEGG R01086; MetaNetX MNXR138059.
- L-Aspartate + ATP + L-Glutamine + H2O => AMP + L-Asparagine + L-Glutamate + H+ + Diphosphate in the cytosol. Asparagine synthase (glutamine-hydrolysing) (EC 6.3.5.4), encoded by ASNS or ASNS or ASNS. Rhea 12231, 12229; KEGG R00578; MetaNetX MNXR96059.
- L-Asparagine + H2O => L-Aspartate + Ammonium in the cytosol. L-asparaginase (EC 3.5.1.38, 3.5.5.4, 3.5.1.1), encoded by ASPG. Rhea 21017, 21019; KEGG R00485; MetaNetX MNXR96056.
- 2-Oxoglutarate + L-Aspartate <=> L-Glutamate + Oxaloacetate in the cytosol. Aspartate transaminase (EC 2.6.1.1), encoded by GOT1. Rhea 21824, 21827; KEGG R00355; MetaNetX MNXR96079.
- L-Alanine + Glyoxylate => Glycine + Pyruvate in the peroxisome/glyoxysome. Alanine---glyoxylate aminotransferase, glyoxysome (EC 2.6.1.44), encoded by AGXT. Rhea 24248, 24251; KEGG R00369; MetaNetX MNXR95618.
- L-Alanine <=> D-Alanine in the cytosol. Alanine racemase (EC 5.1.1.1), encoded by PLPBP. Rhea 20252, 20251; KEGG R00401; MetaNetX MNXR95693.

Genes: AGXT2, ETNPPL, ASS1, ASRGL1, ASNS, GOT2, DDO, ASPA, ACY3, GOT1, ASPG, ASL, AGXT, PLPBP